Reaction: UDP + GT2 = UDP-N-acetyl-D-galactosamine + GT3
Not balanced or not checked.

The same reaction in each source database:
- KEGG: UDP-N-acetyl-D-galactosamine + GT3 <=> UDP + GT2

Names: (N-acetylneuraminyl)-galactosylglucosylceramide N-acetylgalactosaminyltransferase
EC numbers: 2.4.1.92 ((N-acetylneuraminyl)-galactosylglucosylceramide N-acetylgalactosaminyltransferase)
Source identifiers: KEGG R05952
MetaNetX MNXR109962
